MNXR165815: lipoyl synthase

Reaction: 2 oxidized [2Fe-2S]-[ferredoxin] + [[Fe-S] cluster scaffold protein carrying a second [4Fe-4S](2+) cluster] + N(6)-octanoyl-L-lysyl-[protein] + 2 S-adenosyl-L-methionine = 2 reduced [2Fe-2S]-[ferredoxin] + N(6)-[(R)-dihydrolipoyl]-L-lysyl-[protein] + [[Fe-S] cluster scaffold protein] + 2 5'-deoxyadenosine + 2 hydrogen sulfide + 4 Fe(3+) + 2 L-methionine
Not balanced or not checked.
Compounds:
- oxidized [2Fe-2S]-[ferredoxin] (MNXM1089881; rheaG:10000)
- [[Fe-S] cluster scaffold protein carrying a second [4Fe-4S](2+) cluster] (MNXM1090917; rheaG:14568)
- N(6)-octanoyl-L-lysyl-[protein] (MNXM1091339; rheaG:9928)
- S-adenosyl-L-methionine (MNXM1363767; chebi:59789), C15H23N6O5S, charge 1, SMILES C[S+](CC[C@H]([NH3+])C(=O)[O-])C[C@H]1O[C@@H](N2C=NC3=C2N=CN=C3N)[C@H](O)[C@@H]1O
- reduced [2Fe-2S]-[ferredoxin] (MNXM1089882; rheaG:10001)
- N(6)-[(R)-dihydrolipoyl]-L-lysyl-[protein] (MNXM1090137; rheaG:10475)
- [[Fe-S] cluster scaffold protein] (MNXM1090918; rheaG:14569)
- 5'-deoxyadenosine (MNXM1103313; chebi:17319), C10H13N5O3, charge 0, SMILES C[C@H]1O[C@@H](N2C=NC3=C2N=CN=C3N)[C@H](O)[C@@H]1O
- hydrogen sulfide (MNXM1366460; chebi:29919), HS, charge -1, SMILES [H][S-]
- Fe(3+) (MNXM1370984; chebi:29034), Fe, charge 3, SMILES [Fe+3]
- L-methionine (MNXM738804; chebi:57844), C5H11NO2S, charge 0, SMILES CSCC[C@H]([NH3+])C(=O)[O-]
EC numbers: 2.8.1.8 (lipoyl synthase)

The same reaction in each source database:
- Rhea 16585: [[Fe-S] cluster scaffold protein carrying a second [4Fe-4S](2+) cluster] + N(6)-octanoyl-L-lysyl-[protein] + 2 oxidized [2Fe-2S]-[ferredoxin] + 2 S-adenosyl-L-methionine + 4 H(+) = [[Fe-S] cluster scaffold protein] + N(6)-[(R)-dihydrolipoyl]-L-lysyl-[protein] + 4 Fe(3+) + 2 hydrogen sulfide + 2 5'-deoxyadenosine + 2 L-methionine + 2 reduced [2Fe-2S]-[ferredoxin]
